Inactive heparanase-2 (gene HPSE2, UniProt Q8WWQ2, HMDBP11785); also called Hpa2

Organism: Homo sapiens
Specific function: Binds heparin and heparan sulfate with high affinity, but lacks heparanase activity. Inhibits HPSE, possibly by competing for its substrates (in vitro).

Reactions
Heparan sulfate + Water = Heparan sulfate+ (experimental data; R07811)

Pathways
Glycosaminoglycan degradation (map00531); Proteoglycans in cancer (map05205)

Associated metabolites
Water

Gene Ontology
Biological process: small molecule metabolic process; glycosaminoglycan catabolic process; carbohydrate metabolic process
Cellular component: intracellular; plasma membrane; proteinaceous extracellular matrix
Molecular function: heparan sulfate proteoglycan binding; heparanase activity; cation binding